ABLIM1: innate immunity interactions
Curated in InnateDB. Organism: Homo sapiens.

- APP physically associates with ABLIM1 (physical association). protein array, PMID 21832049
- SUZ12 physically associates with ABLIM1 (physical association). anti bait coimmunoprecipitation, epithelial cell, prostate gland, PMID 24457600